MetaCyc pathway: thiosulfate oxidation III (multienzyme complex)

7 reactions in ModelSEED biochemistry, ordered through shared intermediates.

1. rxn22260 | SoxXA | H2S2O3 + 2 Cytochromes-C-Oxidized + SoxZY-Proteins <=> 2 Cytochromes-C-Reduced + SoxZY-Thiocysteine-Sulfate
2. rxn22262 | SoxB | H2O + SoxZY-Thiocysteine-Sulfate <=> Sulfate + SoxZY-S-Thiocysteine
3. rxn45544 | SoxXA | H2S2O3 + 2 Cytochromes-C-Oxidized + L-Cysteine-Desulfurases <=> 2 H+ + 2 Cytochromes-C-Reduced + SoxY-Thiocysteine-Sulfate
4. rxn42821 | SoxB | H2O + SoxY-Thiocysteine-Sulfate <=> Sulfate + H+ + C15812 | EC 3.1.6.20
5. rxn44982 | unnamed reaction | H2S2O3 + C15812 + 2 Cytochromes-C-Oxidized <=> 2 H+ + 2 Cytochromes-C-Reduced + SoxY-Thiocysteine-S-Sulfate | EC 2.8.5.2
6. rxn47973 | unnamed reaction | H2O + SoxY-Thiocysteine-S-Sulfate <=> Sulfate + H+ + SoxY-S-S-Thiocysteine
7. rxn41674 | unnamed reaction | 3 H2O + 6 Cytochromes-C-Oxidized + SoxY-S-S-Thiocysteine <=> 7 H+ + 6 Cytochromes-C-Reduced + SoxY-Thiocysteine-Sulfate | EC 1.8.2.6

Classes: Thiosulfate Oxidation; Sulfur Compound Metabolism; Inorganic Nutrient Metabolism; Degradation/Utilization/Assimilation